# Breast cancer
KEGG reference pathway map05224
Class: Human Diseases > Cancer: specific types

Breast cancer is the leading cause of cancer death among women worldwide. The vast majority of breast cancers are carcinomas that originate from cells lining the milk-forming ducts of the mammary gland. The molecular subtypes of breast cancer, which are based on the presence or absence of hormone receptors (estrogen and progesterone subtypes) and human epidermal growth factor receptor-2 (HER2), include: hormone receptor positive and HER2 negative (luminal A subtype), hormone receptor positive and HER2 positive (luminal B subtype), hormone receptor negative and HER2 positive (HER2 positive), and hormone receptor negative and HER2 negative (basal-like or triple-negative breast cancers (TNBCs)). Hormone receptor positive breast cancers are largely driven by the estrogen/ER pathway. In HER2 positive breast tumours, HER2 activates the PI3K/AKT and the RAS/RAF/MAPK pathways, and stimulate cell growth, survival and differentiation. In patients suffering from TNBC, the deregulation of various signalling pathways (Notch and Wnt/beta-catenin), EGFR protein have been confirmed. In the case of breast cancer only 8% of all cancers are hereditary, a phenomenon linked to genetic changes in BRCA1 or BRCA2. Somatic mutations in only three genes (TP53, PIK3CA and GATA3) occurred at >10% incidence across all breast cancers.

Interactions and regulation
  Key: -> activation, -| inhibition, => induced expression, =| repressed expression, --- binding, -+- dissociation, ..> indirect effect, -/- lost interaction, ... state change.
  Estradiol-17beta --- the complex of NCOA1/NCOA3 + FOS/JUN/SP1 + ESR1/ESR2
  ESR1/ESR2 => CCND1; MYC
  Estradiol-17beta --- ESR1/ESR2
  Progesterone --- PGR
  Estradiol-17beta --- the complex of NCOA1/NCOA3 + ESR1/ESR2
  Progesterone --- the complex of PGR + NCOA1/NCOA3
  FGF1 group (FGF1, FGF2, FGF, FGF19, FGF21, FGF23) -> FGFR1
  FGFR1 -> SHC1 group (SHC1, SHC2, SHC3, SHC4); PIK3CA_B_D/PIK3R1_2_3
  SHC1 group -> GRB2
  GRB2 -> SOS
  SOS -> HRAS/KRAS/NRAS
  HRAS/KRAS/NRAS -> ARAF/BRAF/RAF1
  ARAF/BRAF/RAF1 -> MAP2K1/MAP2K2 (phosphorylation)
  MAP2K1/MAP2K2 -> ERK (phosphorylation)
  PIK3CA_B_D/PIK3R1_2_3 -> Phosphatidylinositol-3,4,5-trisphosphate
  Phosphatidylinositol-3,4,5-trisphosphate -> AKT
  AKT -> MTOR (indirect effect)
  MTOR -> RPS6KB
  ERBB2 -> SHC1 group; PIK3CA_B_D/PIK3R1_2_3
  PTEN -| Phosphatidylinositol-3,4,5-trisphosphate (dephosphorylation)
  PGR => WNT1/WNT4; TNFSF11
  IGF1 -> IGF1R
  IGF1R -> SHC1 group; PIK3CA_B_D/PIK3R1_2_3
  EGF -> EGFR
  EGFR -> SHC1 group; PIK3CA_B_D/PIK3R1_2_3
  TP53 -/- CDKN1A; GADD45; BAX; BAK; DDB2; POLK
  the complex of CDK4/CDK6 + CCND1 phosphorylates RB1
  RB1 -+- transcription factor E2F1/transcription factor E2F2/transcription factor E2F3
  JAG1/JAG2 -> NOTCH1 group (NOTCH1, NOTCH2, NOTCH3, NOTCH4)
  NOTCH1 group => ERBB2; HES1/HES5; HEY; FLT4
  HES1/HES5 => CCND1; CDKN1A; MYC; NFKB2; ERBB2
  HEY => CCND1; CDKN1A; MYC; NFKB2; ERBB2
  KIT -> SHC1 group; PIK3CA_B_D/PIK3R1_2_3
  DLL -> NOTCH1 group
  WNT2 group (WNT2, WNT3, WNT4, WNT5, WNT6, WNT7, WNT8, WNT9, WNT10, WNT11, WNT16, WNT1) -> the complex of LRP5_6 + FZD1_7 group (FZD1_7, FZD2, FZD3, FZD4, FZD5_8, FZD6, FZD9_10)
  FZD1_7 group -> DVL
  DVL -| GSK3B
  GSK3B -| CTNNB1 (phosphorylation)
  GSK3B --- AXIN1/AXIN2
  AXIN1/AXIN2 --- APC
  CTNNB1 --- CSNK1A
  CTNNB1 -> TCF7 group (TCF7, TCF7L1, TCF7L2, LEF1)
  TCF7 group => MYC; CCND1
  FRAT1/FRAT2 --- DVL

Orthologs on the map
  wingless-type MMTV integration site family, member 2 (WNT2, K00182): human WNT2, WNT2B
  wingless-type MMTV integration site family, member 3 (WNT3, K00312): human WNT3, WNT3A
  wingless-type MMTV integration site family, member 4 (WNT4, K00408): human WNT4
  wingless-type MMTV integration site family, member 5 (WNT5, K00444): human WNT5A, WNT5B
  wingless-type MMTV integration site family, member 6 (WNT6, K00445): human WNT6
  wingless-type MMTV integration site family, member 7 (WNT7, K00572): human WNT7A, WNT7B
  wingless-type MMTV integration site family, member 8 (WNT8, K00714): human WNT8A, WNT8B
  phosphatidylinositol-4,5-bisphosphate 3-kinase catalytic subunit alpha/beta/delta (PIK3CA_B_D, K00922) [EC 2.7.1.153]: human PIK3CA, PIK3CB, PIK3CD, PIK3CG
  wingless-type MMTV integration site family, member 9 (WNT9, K01064): human WNT9A, WNT9B
  phosphatidylinositol-3,4,5-trisphosphate 3-phosphatase and dual-specificity protein phosphatase PTEN (PTEN, K01110) [EC 3.1.3.16, 3.1.3.48, 3.1.3.67]: human PTEN; budding yeast TEP1
  wingless-type MMTV integration site family, member 10 (WNT10, K01357): human WNT10B, WNT10A
  wingless-type MMTV integration site family, member 11 (WNT11, K01384): human WNT11
  wingless-type MMTV integration site family, member 16 (WNT16, K01558): human WNT16
  adenomatosis polyposis coli protein (APC, K02085): human APC2, APC
  cyclin-dependent kinase 4 (CDK4, K02089) [EC 2.7.11.22]: human CDK4
  cyclin-dependent kinase 6 (CDK6, K02091) [EC 2.7.11.22]: human CDK6
  catenin beta 1 (CTNNB1, K02105): human CTNNB1
  axin 1 (AXIN1, K02157): human AXIN1
  apoptosis regulator BAX (BAX, K02159): human BAX
  frizzled 2 (FZD2, K02235): human FZD2
  frizzled 3 (FZD3, K02329): human FZD3
  segment polarity protein dishevelled (DVL, K02353): human DVL1, DVL2, DVL3
  frizzled 4 (FZD4, fz4, K02354): human FZD4
  frizzled 5/8 (FZD5_8, fz2, K02375): human FZD5, FZD8
  frizzled 6 (FZD6, K02376): human FZD6
  frizzled 1/7 (FZD1_7, fz, K02432): human FZD1, FZD7
  Notch 1 (NOTCH1, K02599): human NOTCH1, NOTCH2, NOTCH3, NOTCH4
  transcription factor 7 (TCF7, TCF-1, K02620): human TCF7
  phosphoinositide-3-kinase regulatory subunit alpha/beta/delta (PIK3R1_2_3, K02649): human P3R3URF-PIK3R3, PIK3R5, PIK3R1, PIK3R2, PIK3R3
  GTPase HRas (HRAS, K02833): human HRAS
  frizzled 9/10 (FZD9_10, CD349_50, K02842): human FZD10, FZD9
  low density lipoprotein receptor-related protein 5/6 (LRP5_6, K03068): human LRP6, LRP5
  frequently rearranged in advanced T-cell lymphomas 1 (FRAT1, K03069): human FRAT1
  glycogen synthase kinase 3 beta (GSK3B, K03083) [EC 2.7.11.26]: human GSK3B
  frequently rearranged in advanced T-cell lymphomas 2 (FRAT2, K03096): human FRAT2
  son of sevenless (SOS, K03099): human SOS1, SOS2; budding yeast CDC25
  wingless-type MMTV integration site family, member 1 (WNT1, K03209): human WNT1
  DNA polymerase kappa (POLK, K03511) [EC 2.7.7.7]: human POLK
  epidermal growth factor (EGF, K04357): human EGF
  fibroblast growth factor (FGF, K04358): human FGF1, FGF2, FGF3, FGF4, FGF5, FGF6, FGF7, FGF8, FGF9, FGF10, FGF11, FGF12, FGF13, FGF14, FGF20, FGF21, FGF22, FGF23, FGF18, FGF17, FGF16, FGF19
  epidermal growth factor receptor (EGFR, ERBB1, K04361) [EC 2.7.10.1]: human EGFR
  fibroblast growth factor receptor 1 (FGFR1, CD331, K04362) [EC 2.7.10.1]: human FGFR1
  growth factor receptor-bound protein 2 (GRB2, K04364): human GRB2
  B-Raf proto-oncogene serine/threonine-protein kinase (BRAF, K04365) [EC 2.7.11.1]: human BRAF
  RAF proto-oncogene serine/threonine-protein kinase (RAF1, K04366) [EC 2.7.11.1]: human RAF1
  mitogen-activated protein kinase kinase 1 (MAP2K1, MEK1, K04368) [EC 2.7.12.2]: human MAP2K1
  mitogen-activated protein kinase kinase 2 (MAP2K2, MEK2, K04369) [EC 2.7.12.2]: human MAP2K2
  mitogen-activated protein kinase 1/3 (ERK, MAPK1_3, K04371) [EC 2.7.11.24]: human MAPK1, MAPK3; budding yeast FUS3, KSS1
  Myc proto-oncogene protein (MYC, K04377): human MYC
  proto-oncogene protein c-fos (FOS, K04379): human FOS
  axin 2 (AXIN2, K04385): human AXIN2
  growth arrest and DNA-damage-inducible protein (GADD45, K04402): human GADD45G, GADD45A, GADD45B
  transcription factor AP-1 (JUN, K04448): human JUN
  tumor protein p53 (TP53, P53, K04451): human TP53
  RAC serine/threonine-protein kinase (AKT, K04456) [EC 2.7.11.1]: human AKT3, AKT1, AKT2
  nuclear factor of kappa light polypeptide gene enhancer in B-cells 2 (NFKB2, K04469): human NFKB2
  transcription factor 7-like 1 (TCF7L1, K04490): human TCF7L1
  transcription factor 7-like 2 (TCF7L2, K04491): human TCF7L2
  lymphoid enhancer-binding factor 1 (LEF1, K04492): human LEF1
  G1/S-specific cyclin-D1 (CCND1, K04503): human CCND1
  transcription factor Sp1 (SP1, K04684): human SP1
  ribosomal protein S6 kinase beta (RPS6KB, K04688) [EC 2.7.11.1]: human RPS6KB1, RPS6KB2
  receptor tyrosine-protein kinase erbB-2 (ERBB2, HER2, K05083) [EC 2.7.10.1]: human ERBB2
  insulin-like growth factor 1 receptor (IGF1R, CD221, K05087) [EC 2.7.10.1]: human IGF1R
  proto-oncogene tyrosine-protein kinase Kit (KIT, SCFR, K05091) [EC 2.7.10.1]: human KIT
  FMS-like tyrosine kinase 4 (FLT4, VEGFR3, K05097) [EC 2.7.10.1]: human FLT4
  insulin-like growth factor 1 (IGF1, K05459): human IGF1
  tumor necrosis factor ligand superfamily member 11 (TNFSF11, RANKL, K05473): human TNFSF11
  delta (DLL, K06051): human DLL3, DLL1, DLL4
  jagged-1 (JAG1, CD339, K06052): human JAG1, JAG2
  hairy and enhancer of split 1 (HES1, K06054): human HES1
  hairy and enhancer of split 5 (HES5, K06055): human HES5
  SHC-transforming protein 1 (SHC1, K06279): human SHC2, SHC4, SHC3, SHC1
  retinoblastoma-associated protein (RB1, K06618): human RB1
  transcription factor E2F3 (K06620): human E2F1, E2F3
  cyclin-dependent kinase inhibitor 1A (CDKN1A, P21, K06625): human CDKN1A
  serine/threonine-protein kinase mTOR (MTOR, FRAP, K07203) [EC 2.7.11.1]: human MTOR; budding yeast TOR1, TOR2
  GTPase KRas (KRAS, KRAS2, K07827): human KRAS; budding yeast RAS2, RAS1
  GTPase NRas (NRAS, K07828): human NRAS
  estrogen receptor alpha (ESR1, NR3A1, K08550): human ESR1
  estrogen receptor beta (ESR2, NR3A2, K08551): human ESR2
  progesterone receptor (PGR, NR3C3, K08556): human PGR
  breast cancer 2 susceptibility protein (BRCA2, FANCD1, K08775): human BRCA2
  A-Raf proto-oncogene serine/threonine-protein kinase (ARAF, ARAF1, K08845) [EC 2.7.11.1]: human ARAF
  casein kinase 1, alpha (CSNK1A, K08957) [EC 2.7.11.1]: human CSNK1A1L, CSNK1A1
  hairy and enhancer of split related with YRPW motif (HEY, K09091): human HEY1, HEY2, HEYL
  nuclear receptor coactivator 1 (NCOA1, SRC1, K09101) [EC 2.3.1.48]: human NCOA1
  transcription factor E2F2 (K09389): human E2F2
  DNA damage-binding protein 2 (DDB2, K10140): human DDB2
  breast cancer type 1 susceptibility protein (BRCA1, K10605) [EC 2.3.2.27]: human BRCA1
  nuclear receptor coactivator 3 (NCOA3, ACTR, K11256) [EC 2.3.1.48]: human NCOA3
  Bcl-2 homologous antagonist/killer (BAK, BAK1, K14021): human BAK1
  SHC-transforming protein 2 (SHC2, K17447): human SHC2
  SHC-transforming protein 3 (SHC3, K17448): human SHC3
  SHC-transforming protein 4 (SHC4, K17449): human SHC4
  transcription factor E2F1 (K17454): human E2F1
  fibroblast growth factor 1 (FGF1, K18496): human FGF1
  fibroblast growth factor 2 (FGF2, K18497): human FGF2
  Notch 2 (NOTCH2, K20994): human NOTCH2
  Notch 3 (NOTCH3, K20995): human NOTCH3
  Notch 4 (NOTCH4, K20996): human NOTCH4
  jagged-2 (JAG2, K21635): human JAG2
  fibroblast growth factor 23 (FGF23, K22428): human FGF23
  fibroblast growth factor 21 (FGF21, K22429): human FGF21
  fibroblast growth factor 19 (FGF19, K22603): human FGF19

Compounds
  Progesterone (C00410)
  Estradiol-17beta (C00951)
  Phosphatidylinositol-3,4,5-trisphosphate (C05981)

Network elements (human)
  Amplified FGFR to RAS-ERK signaling pathway (N00020)
  ERBB2-overexpression to RAS-ERK signaling pathway (N00022)
  ERBB2-overexpression to PI3K signaling pathway (N00034)
  Amplified FGFR to PI3K signaling pathway (N00038)
  EGFR-overexpression to RAS-ERK signaling pathway (N00041)
  EGFR-overexpression to PI3K signaling pathway (N00042)
  Mutation-activated PI3K to PI3K signaling pathway (N00049)
  Amplified PI3K to PI3K signaling pathway (N00050)
  Mutation-inactivated PTEN to PI3K signaling pathway (N00052)
  FZD7-overexpression to Wnt signaling pathway (N00059)
  LRP6-overexpression to Wnt signaling pathway (N00060)
  NOTCH-overexpression to Notch signaling pathway (N00087)
  Mutation-inactivated TP53 to transcription (N00115)
  Amplified CCND1 to cell cycle G1/S (N00275)
  ESR1-positive to nuclear-initiated estrogen signaling pathway (N00287)

Diseases
  Breast cancer (H00031)

Related pathways
  Homologous recombination (map03440)
  MAPK signaling pathway (map04010)
  Cell cycle (map04110)
  p53 signaling pathway (map04115)
  PI3K-Akt signaling pathway (map04151)
  Wnt signaling pathway (map04310)
  Notch signaling pathway (map04330)
  Estrogen signaling pathway (map04915)

References
  Zhang MH et al. Estrogen receptor-positive breast cancer molecular signatures and therapeutic potentials (Review). Biomed Rep 2:41-52 (2014) doi:10.3892/br.2013.187
  Dai X et al. Cancer Hallmarks, Biomarkers and Breast Cancer Molecular Subtypes. J Cancer 7:1281-94 (2016) doi:10.7150/jca.13141
  Schnitt SJ. Classification and prognosis of invasive breast cancer: from morphology to molecular taxonomy. Mod Pathol 23 Suppl 2:S60-4 (2010) doi:10.1038/modpathol.2010.33
  Title Comprehensive molecular portraits of human breast tumours. Nature 490:61-70 (2012) doi:10.1038/nature11412
  Eroles P et al. Molecular biology in breast cancer: intrinsic subtypes and signaling pathways. Cancer Treat Rev 38:698-707 (2012) doi:10.1016/j.ctrv.2011.11.005
  Karamouzis MV et al. Targeting androgen/estrogen receptors crosstalk in cancer Trends Cancer 2:35-48 (2016) doi:10.1016/j.trecan.2015.12.001
  Sharp A and Harper-Wynne C. Treatment of advanced breast cancer (ABC): the expanding landscape of targeted therapies J Cancer Biol Res 2:1036 (2014)
  Byler S et al. Genetic and epigenetic aspects of breast cancer progression and therapy. Anticancer Res 34:1071-7 (2014)
  Mohamed A et al. Targeted therapy for breast cancer. Am J Pathol 183:1096-112 (2013) doi:10.1016/j.ajpath.2013.07.005
  Ellis MJ et al. Whole-genome analysis informs breast cancer response to aromatase inhibition. Nature 486:353-60 (2012) doi:10.1038/nature11143
  Ma CX et al. Mechanisms of aromatase inhibitor resistance. Nat Rev Cancer 15:261-75 (2015) doi:10.1038/nrc3920
  Butt AJ et al. Downstream targets of growth factor and oestrogen signalling and endocrine resistance: the potential roles of c-Myc, cyclin D1 and cyclin E. Endocr Relat Cancer 12 Suppl 1:S47-59 (2005) doi:10.1677/erc.1.00993
  Dasgupta S et al. Nuclear receptor coactivators: master regulators of human health and disease. Annu Rev Med 65:279-92 (2014) doi:10.1146/annurev-med-051812-145316
  Brisken C. Progesterone signalling in breast cancer: a neglected hormone coming into the limelight. Nat Rev Cancer 13:385-96 (2013) doi:10.1038/nrc3518
  Scarpin KM et al. Progesterone action in human tissues: regulation by progesterone receptor (PR) isoform expression, nuclear positioning and coregulator expression. Nucl Recept Signal 7:e009 (2009) doi:10.1621/nrs.07009
  Knutson TP and Lange CA. Tracking progesterone receptor-mediated actions in breast cancer. Pharmacol Ther 142:114-25 (2014) doi:10.1016/j.pharmthera.2013.11.010
  Dittrich A et al. The HER2 Signaling Network in Breast Cancer--Like a Spider in its Web. J Mammary Gland Biol Neoplasia 19:253-70 (2014) doi:10.1007/s10911-014-9329-5
  Higgins MJ and Baselga J. Targeted therapies for breast cancer. J Clin Invest 121:3797-803 (2011) doi:10.1172/JCI57152
  Mukohara T. PI3K mutations in breast cancer: prognostic and therapeutic implications. Breast Cancer (Dove Med Press) 7:111-23 (2015) doi:10.2147/BCTT.S60696
  Schneider BP et al. Triple-negative breast cancer: risk factors to potential targets. Clin Cancer Res 14:8010-8 (2008) doi:10.1158/1078-0432.CCR-08-1208
  King TD et al. The Wnt/beta-catenin signaling pathway: a potential therapeutic target in the treatment of triple negative breast cancer. J Cell Biochem 113:13-8 (2012) doi:10.1002/jcb.23350
  Brown AM. Wnt signaling in breast cancer: have we come full circle? Breast Cancer Res 3:351-5 (2001) doi:10.1186/bcr321
  Geyer FC et al. beta-Catenin pathway activation in breast cancer is associated with triple-negative phenotype but not with CTNNB1 mutation. Mod Pathol 24:209-31 (2011) doi:10.1038/modpathol.2010.205
  Al-Hussaini H et al. Notch signaling pathway as a therapeutic target in breast cancer. Mol Cancer Ther 10:9-15 (2011) doi:10.1158/1535-7163.MCT-10-0677
  Rangel MC et al. Developmental signaling pathways regulating mammary stem cells and contributing to the etiology of triple-negative breast cancer. Breast Cancer Res Treat 156:211-26 (2016) doi:10.1007/s10549-016-3746-7
  Jamdade VS et al. Therapeutic targets of triple-negative breast cancer: a review. Br J Pharmacol 172:4228-37 (2015) doi:10.1111/bph.13211
  Karamboulas C and Ailles L. Developmental signaling pathways in cancer stem cells of solid tumors. Biochim Biophys Acta 1830:2481-95 (2013) doi:10.1016/j.bbagen.2012.11.008
  Ignatiadis M and Sotiriou C. Luminal breast cancer: from biology to treatment. Nat Rev Clin Oncol 10:494-506 (2013) doi:10.1038/nrclinonc.2013.124
  Shin SJ et al. Positive expression of insulin-like growth factor-1 receptor is associated with a positive hormone receptor status and a favorable prognosis in breast cancer. J Breast Cancer 17:113-20 (2014) doi:10.4048/jbc.2014.17.2.113
  Gasco M et al. The p53 pathway in breast cancer. Breast Cancer Res 4:70-6 (2002) doi:10.1186/bcr426
  Narod SA and Foulkes WD. BRCA1 and BRCA2: 1994 and beyond. Nat Rev Cancer 4:665-76 (2004) doi:10.1038/nrc1431
  PubMed ids linked to this entry: 11737884, 11879567, 15343273, 16113099, 19088017, 20087430, 20436504, 20971825, 21076461, 21898546, 21965336, 22178455, 22722193, 23000897, 23196196, 23702927, 23881035, 23988612, 24111892, 24291072, 24596345, 24649067, 25013431, 25544707, 25907219, 26028978, 26040571, 26968398, 27390604
